ING1-PCNA complex

Organism: Homo sapiens

Subunits:
Inhibitor of growth protein 1 (ING1, UniProt Q9UK53). Cooperates with p53/TP53 in the negative regulatory pathway of cell growth by modulating p53-dependent transcriptional activation. Implicated as a tumor suppressor gene.
Proliferating cell nuclear antigen (PCNA, UniProt P12004)